CellML model, repository ModelEngineering/ExplorerSB: Modelling Mitochondrial Energy Metabolism

Publication: PMID 12668482

This CellML model has been checked in both OpenCell and COR and the units are consistent. Unfortunately the model will not integrate at the moment. We are working with the model author to complete the curation of this model.
The high metabolic rate of cardiac tissue necessitates close agreement between the rates of energy production and consumption. About 2 percent of cellular ATP is consumed per heartbeat, and under normal conditions, almost all of this energy is provided by mitochondrial oxidative phosphorylation. Although the chemiosmotic theory of energy transduction was developed by Michell in 1961, remarkably little has since been elucidated about the mechanisms underlying the control of mitochondrial metabolism.
The thermokinetic model describes the tricarboxylic acid (TCA) cycle, oxidative phosphorylation, and mitochondrial Ca2+ dynamics (see below). The kinetic portion of the model includes effectors of the TCA cycle enzymes regulating production of NADH and FADH2. In turn, these are used by the electron transport chain to establish a proton motive force driving the F1F0-ATPase. In addition, mitochondrial matrix Ca2+, determined by Ca2+ uniporter and Ca2+/Na+ exchanger activities, controls the activity of the TCA cycle enzymes isocitrate dehydrogenase and alpha-ketoglutarate dehydrogenase. Model simulations are used to predict the response of mitochondria to changes in substrate delivery, metabolic inhibition, the rate of ATP/ADP exchange, and Ca2+ concentration. Model simulations are able to reproduce experimental data, which was taken as supporting evidence for the validity of the model. The steady-state and time-dependent behaviour of the model supports the hypothesis that mitochondrial matrix Ca2+ plays an important role in matching energy supply with demand in cardiac myocytes.
Previously published models of mitochondrial energetics include the models of pancreatic beta-cell mitochondrial metabolism by Magnus and Keizer (see Mitochondrial Ca2+ Handling Model, 1997). An oxidative phosphorylation model has been developed by Korzeniewski (see The Oxidative Phosphorylation Pathway, 2001). However, these models, in common with other previously developed models of mitochondrial energetics, fail to include all the necessary variables. Together with the desire to improve understanding of mitochondrial metabolism, this has led Cortassa et al. to develop an integrated kinetic and thermodynamic model of cardiac mitochondrial energy metabolism. Their model has been described here in CellML (the raw CellML description of the Cortassa et al. model can be downloaded in various formats as described in ).
The complete original paper reference is cited below:
An Integrated Model of Cardiac Mitochondrial Energy Metabolism and Calcium Dynamics, Sonia Cortassa, Miguel A. Aon, Eduardo Marban, Raimond L. Winslow, and Brian O'Rourke, 2003, Biophysical Journal , 84, 2734-2755. (Full text (HTML) and PDF versions of the article are available on the Biophysical Journal website.) PubMed ID: 12668482

Component ADP_m
  values: ADP_m = 0.1 millimolar
  d(ADP_m)/dtime = V_ANT - (V_ATPase + V_SL)
Component NADH
  values: NADH = 0.01 millimolar
  d(NADH)/dtime = -V_O2 + V_IDH + V_KGDH + V_MDH
Component ISOC
  values: ISOC = 0.01 millimolar
  d(ISOC)/dtime = V_ACO - V_IDH
Component alpha_KG
  values: alpha_KG = 0.01 millimolar
  d(alpha_KG)/dtime = V_AAT + V_IDH + -V_KGDH
Component SCoA
  values: SCoA = 0.01 millimolar
  d(SCoA)/dtime = V_KGDH - V_SL
Component Suc
  values: Suc = 0.01 millimolar
  d(Suc)/dtime = V_SL - V_SDH
Component FUM
  values: FUM = 0.01 millimolar
  d(FUM)/dtime = V_SDH - V_FH
Component MAL
  values: MAL = 0.01 millimolar
  d(MAL)/dtime = V_FH - V_MDH
Component OAA
  values: OAA = 0.01 millimolar
  d(OAA)/dtime = V_MDH - (V_CS + V_AAT)
Component ASP
  values: ASP = 0.01 millimolar
  d(ASP)/dtime = V_AAT - V_C_ASP
Component Ca_m
  values: Ca_m = 0.01 micromolar, f = 0.0003
  d(Ca_m)/dtime = f * 1 * (V_uni - V_NaCa)
Component Ca_i
  values: stim_start = 0 second, stim_end = 10000 second, stim_duration = 0.4 second, pulse_value = 1 micromolar
  Ca_i = {pulse_value if time >= stim_start and time <= stim_end and time - stim_start - floor((time - stim_start) / stim_period) * stim_period <= stim_duration; otherwise 0.1}
  stim_period = {0.5 if time >= 100 and time < 300; otherwise 4}
Component Na_i
  values: Na_i = 10 millimolar
Component ATP_i
  values: ATP_i = 6.5 millimolar
Component ATP_m
  values: Cm = 15 millimolar
  ATP_m = Cm - ADP_m
Component ADP_i
  values: pulse_value = 0.15 millimolar
  ADP_i = {pulse_value if time >= 100 and time < 300; otherwise 0.05}
Component GLU
  values: GLU = 20 millimolar
Component Mg
  values: Mg = 0.4 millimolar
Component H
  values: H = 2.5e-05 millimolar
Component Pi
  values: Pi = 20 millimolar
Component CoA
  values: CoA = 0.02 millimolar
Component AcCoA
  values: AcCoA = 0.0002 millimolar
Component FAD
  values: FAD = 0.01 millimolar
Component FADH2
  values: FADH2 = 1.24 millimolar
Component NAD
  values: C_PN = 10 millimolar
  NAD = C_PN - NADH
Component CIT
  values: C_Kint = 1 millimolar
  CIT = C_Kint - (ISOC + alpha_KG + SCoA + Suc + FUM + MAL + OAA)
Component mitochondrial_membrane
  values: delta_psi_m = 0.01 volt, R = 8.315 volt coulomb per mole kelvin, T = 310.16 kelvin, F = 96480 coulomb per mole, C_mito = 1.812 millimolar per volt
  d(delta_psi_m)/dtime = (V_He + V_He_F + -(V_Hu + V_ANT + V_Hleak + V_NaCa + 2 * V_uni)) / C_mito
Component V_CS
  values: Km_AcCoA = 0.0126 millimolar, Km_OAA = 0.00064 millimolar, Kcat_CS = 3.2 first order rate constant, ET_CS = 0.4 millimolar
  V_CS = Kcat_CS * ET_CS / (1 + Km_AcCoA / AcCoA + Km_OAA / OAA + Km_AcCoA / AcCoA * Km_OAA / OAA)
Component V_ACO
  values: Kf_ACO = 12.5 first order rate constant, KE_ACO = 2.22
  V_ACO = Kf_ACO * (CIT - ISOC / KE_ACO)
Component V_IDH
  values: Kh_1 = 8.1e-05 millimolar, Kh_2 = 5.98e-05 millimolar, Km_ISOC = 1.52 millimolar, Ka_ADP = 0.062 millimolar, Ka_Ca = 1.41 micromolar, Km_NAD = 0.923 millimolar, Ki_NADH = 0.19 millimolar, Kcat_IDH = 1.94 first order rate constant, ET_IDH = 0.109 millimolar, ni = 1
  V_IDH = Kcat_IDH * ET_IDH / (1 + H / Kh_1 + Kh_2 / H + (Km_ISOC / ISOC)^ni / ((1 + ADP_m / Ka_ADP) * (1 + Ca_m / Ka_Ca)) + Km_NAD / NAD * (1 + NADH / Ki_NADH) + (Km_ISOC / ISOC)^ni * Km_NAD / NAD * (1 + NADH / Ki_NADH) / ((1 + ADP_m / Ka_ADP) * (1 + Ca_m / Ka_Ca)))
Component V_KGDH
  values: Km_alpha_KG = 1.94 millimolar, Kcat_KGDH = 0.15 first order rate constant, ET_KGDH = 0.5 millimolar, Kd_Mg = 0.0308 millimolar, Kd_Ca = 1.27 micromolar, n_alpha_KG = 1.2, Km_NAD = 38.7 millimolar
  V_KGDH = Kcat_KGDH * ET_KGDH / (1 + (Km_alpha_KG / alpha_KG)^n_alpha_KG / ((1 + Mg / Kd_Mg) * (1 + Ca_m / Kd_Ca)) + Km_NAD / NAD / ((1 + Mg / Kd_Mg) * (1 + Ca_m / Kd_Ca)))
Component V_SL
  values: kf_SL = 0.127 second order rate constant, Ke_SL = 3.115 millimolar
  V_SL = kf_SL * (SCoA * ADP_m - Suc * ATP_m * CoA / Ke_SL)
Component V_SDH
  values: Kisdh_OAA = 0.15 millimolar, Kcat_SDH = 1 first order rate constant, ET_SDH = 0.5 millimolar, Km_Suc = 0.03 millimolar, Ki_FUM = 1.3 millimolar
  V_SDH = Kcat_SDH * ET_SDH / (1 + Km_Suc / Suc * (1 + OAA / Kisdh_OAA) * (1 + FUM / Ki_FUM))
Component V_MDH
  values: Km_MAL = 1.493 millimolar, Kcat_MDH = 27.75 first order rate constant, ET_MDH = 0.154 millimolar, Ki_OAA = 0.0031 millimolar, Km_NAD = 0.2244 millimolar, kh1 = 1.13e-05 millimolar, kh2 = 26.7 millimolar, kh3 = 6.68e-09 millimolar, kh4 = 5.62e-06 millimolar, k_offset = 0.0399
  V_MDH = Kcat_MDH * ET_MDH * fh_a * fh_i / (1 + Km_MAL / MAL * (1 + OAA / Ki_OAA) + Km_NAD / NAD + Km_MAL / MAL * (1 + OAA / Ki_OAA) * Km_NAD / NAD)
  fh_a = 1 / (1 + H / kh1 + H^2 / (kh1 * kh2)) + k_offset
  fh_i = (1 / (1 + kh3 / H + kh3 * kh4 / H^2))^2
Component V_FH
  values: Ke_FH = 1, kf_FH = 0.83 first order rate constant
  V_FH = kf_FH * (FUM - MAL / Ke_FH)
Component V_AAT
  values: Ke_AAT = 6.6, kf_AAT = 0.644 second order rate constant
  V_AAT = kf_AAT * (OAA * GLU - alpha_KG * ASP / Ke_AAT)
Component V_C_ASP
  values: k_C_ASP = 0.01 first order rate constant
  V_C_ASP = k_C_ASP * ASP
Component oxidative_phosphorylation
  values: rho_res = 0.0006 millimolar, rho_res_F = 0.0045 millimolar, ra = 6.394e-10 first order rate constant, rc1 = 2.656e-19 first order rate constant, r1 = 2.077e-18, r2 = 1.728e-09, r3 = 1.059e-26, rb = 1.762e-13 first order rate constant, rc2 = 8.632e-27 first order rate constant, Kres = 1.35e+18, Kres_F = 5.765e+13, gH = 0.01 millimolar per second volt, delta_psi_B = 0.05 volt, g = 0.85, delta_pH = -0.6, rho_F1 = 0.06 millimolar, pa = 1.656e-05 first order rate constant, pc1 = 9.651e-14 first order rate constant, p1 = 1.346e-08, p2 = 7.739e-07, p3 = 6.65e-15, pb = 3.373e-07 first order rate constant, pc2 = 4.585e-14 first order rate constant, KF1 = 1.71e+06 millimolar
  V_O2 = 0.5 * rho_res * ((ra + rc1 * exp(6 * F * delta_psi_B / (R * T))) * exp(Ares * F / (R * T)) - ra * exp(g * 6 * F * delta_mu_H / (R * T)) + rc2 * exp(Ares * F / (R * T)) * exp(g * 6 * F * delta_mu_H / (R * T))) / ((1 + r1 * exp(F * Ares / (R * T))) * exp(6 * F * delta_psi_B / (R * T)) + (r2 + r3 * exp(F * Ares / (R * T))) * exp(g * 6 * F * delta_mu_H / (R * T)))
  V_He = 6 * rho_res * (ra * exp(F * Ares / (R * T)) - (ra + rb) * exp(g * 6 * F * delta_mu_H / (R * T))) / ((1 + r1 * exp(F * Ares / (R * T))) * exp(6 * F * delta_psi_B / (R * T)) + (r2 + r3 * exp(F * Ares / (R * T))) * exp(g * 6 * F * delta_mu_H / (R * T)))
  Ares = R * T / F * ln(Kres * (NADH / NAD)^0.5)
  V_He_F = 6 * rho_res_F * (ra * exp(F * Ares_F / (R * T)) - (ra + rb) * exp(g * 6 * F * delta_mu_H / (R * T))) / ((1 + r1 * exp(F * Ares_F / (R * T))) * exp(6 * F * delta_psi_B / (R * T)) + (r2 + r3 * exp(F * Ares_F / (R * T))) * exp(g * 6 * F * delta_mu_H / (R * T)))
  Ares_F = R * T / F * ln(Kres_F * (FADH2 / FAD)^0.5)
  V_Hleak = gH * delta_mu_H
  delta_mu_H = R * T / F * delta_pH + delta_psi_m
  V_ATPase = (-rho_F1) * ((100 * pa + pc1 * exp(3 * F * delta_psi_B / (R * T))) * exp(AF1 * F / (R * T)) - (pa * exp(3 * F * delta_mu_H / (R * T)) + pc2 * exp(AF1 * F / (R * T)) * exp(3 * F * delta_mu_H / (R * T)))) / ((1 + p1 * exp(F * AF1 / (R * T))) * exp(3 * F * delta_psi_B / (R * T)) + (p2 + p3 * exp(F * AF1 / (R * T))) * exp(3 * F * delta_mu_H / (R * T)))
  V_Hu = (-3) * rho_F1 * (100 * pa * (1 + exp(F * AF1 / (R * T))) - (pa + pb) * exp(3 * F * delta_mu_H / (R * T))) / ((1 + p1 * exp(F * AF1 / (R * T))) * exp(3 * F * delta_psi_B / (R * T)) + (p2 + p3 * exp(F * AF1 / (R * T))) * exp(3 * F * delta_mu_H / (R * T)))
  AF1 = R * T / F * ln(KF1 * ATP_m / (ADP_m * Pi))
Component calcium_dynamics
  values: h = 0.5, delta_psi_0 = 0.091 volt, Vmax_ANT = 0.05 flux, L = 110, na = 2.8, Vmax_uni = 0.000625 flux, K_act = 0.38 micromolar, K_trans = 19 micromolar, n = 3, Vmax_NaCa = 0.005 flux, KNa = 9.4 millimolar, KCa = 0.375 micromolar, b = 0.5
  V_ANT = Vmax_ANT * (1 - 0.05 * ATP_i * 0.45 * 0.8 * ADP_m / (0.45 * ADP_i * 0.05 * ATP_m)) / ((1 + 0.05 * ATP_i / (0.45 * ADP_i) * exp((-h) * F * delta_psi_0 / (R * T))) * (1 + 0.45 * 0.8 * ADP_m / (0.05 * ATP_m)))
  V_uni = Vmax_uni * Ca_i / K_trans * (1 + Ca_i / K_trans)^3 * 2 * F * (delta_psi_m - delta_psi_0) / (R * T) / ((1 + Ca_i / K_trans)^4 + L / (1 + Ca_i / K_act)^na * (1 - exp((-2) * F * (delta_psi_m - delta_psi_0) / (R * T))))
  V_NaCa = Vmax_NaCa * exp(b * F * (delta_psi_m - delta_psi_0) / (R * T)) * exp(ln(Ca_i / Ca_m)) / ((1 + KNa / Na_i)^n * (1 + KCa / Ca_m))